APH1A-PSEN2-NCSTN complex

Organism: Homo sapiens

Subunits
Gamma-secretase subunit APH-1A (APH1A, UniProt Q96BI3). Essential subunit of the gamma-secretase complex, an endoprotease complex that catalyzes the intramembrane cleavage of integral proteins such as Notch receptors and APP (beta-amyloid precursor protein). It probably represents a stabilizing cofactor for the presenilin homodimer that promotes the formation of a stable complex.
Nicastrin (NCSTN, UniProt Q92542). Essential subunit of the gamma-secretase complex, an endoprotease complex that catalyzes the intramembrane cleavage of integral membrane proteins such as Notch receptors and APP (beta-amyloid precursor protein). It probably represents a stabilizing cofactor required for the assembly of the gamma-secretase complex.
Presenilin-2 (PSEN2, UniProt P49810), EC 3.4.23.-. Probable catalytic subunit of the gamma-secretase complex, an endoprotease complex that catalyzes the intramembrane cleavage of integral membrane proteins such as Notch receptors and APP (beta-amyloid precursor protein). Requires the other members of the gamma-secretase complex to have a protease activity. May play a role in intracellular signaling and gene expression or in linking chromatin to the nuclear membrane. May function in the cytoplasmic partitioning of proteins.